Csr system in V
Vibrio cholerae CsrA Directly Regulates varA To Increase Expression of the Three Nonredundant Csr Small RNAs. Heidi A. Butz, et al. mBio. 2019 May-Jun;10(3):e01042-19. PMC6550530, F1

Csr system in V. cholerae. (A) The two-component system VarS and VarA regulates the activity of CsrA. The inner membrane protein VarS is a sensor kinase that activates VarA via phosphorylation. Activated VarA binds to the promoters of three small RNAs, namely, CsrB, CsrC, and CsrD (CsrB/C/D, or the Csr sRNAs), to induce their transcription; the portion of the Csr sRNA promoters indicated in green represents the VarA recognition sequence. When expressed, CsrB/C/D act to sequester CsrA, antagonizing the activity of CsrA. The data determined in the present study indicate that CsrA directly binds to varA mRNA to positively regulate protein expression, introducing a regulatory feedback loop in the Var/Csr pathway in V. cholerae. (B) The RNA folding program mFold was used to generate the secondary structures of CsrB/C/D. The GGA CsrA-binding sites are highlighted by the red lettering.
